1-hydroxybenzo(a)pyrene
Homo sapiens, Comparative Toxicogenomics Database, MeSH C032136

Interactions in context:
- UGT2A1 protein results in increased glucuronidation of 1-hydroxybenzo(a)pyrene (PMID 21164388)
